Organism: Homo sapiens

Steps, following the curated links (steps without a link are placed after those that make their inputs), forming a cycle whose starting point here is arbitrary:

(1) PI(3,5)P2 is dephosphorylated to PI3P by FIG4 at the late endosome membrane
H2O [cytosol] + PI(3,5)P2 [late endosome membrane] → PI3P [late endosome membrane] + Pi [cytosol]
Catalyst: PIKFYVE:VAC14:FIG4 [late endosome membrane], phosphatidylinositol-3,5-bisphosphate 5-phosphatase activity (active unit: FIG4) (EC 3.1.3)
At the late endosome membrane, the PAS complex, consisting of FYVE finger-containing phosphoinositide kinase (PIKFYVE), yeast VAC14 homologue (VAC14), and polyphosphoinositide phosphatase aka SAC3 (FIG4), binds to the membrane via PIKFYVE's FYVE finger. The FIG4 phosphatase component dephosphorylates phosphatidylinositol 3,5-bisphosphate (PI(3,5)P2) to phosphatidylinositol 3-phosphate (PI3P) (Sbrissa et al. 2007, Sbrissa et al. 2008).
Where:
  PI(3,5)P2 = 1-phosphatidyl-1D-myo-inositol 3,5-bisphosphate(5-)
  PI3P = 1-phosphatidyl-1D-myo-inositol 3-phosphate(3-)
  PIKFYVE:VAC14:FIG4 = complex of VAC14, PIKFYVE, FIG4
References, PMID: 17556371, 18950639
Follows, from another pathway: Presence of PI(3,5)P2 stimulates the maturation of the early endosome into the late endosome
Next: step 4, step 2

(2) PI3P is dephosphorylated to PI by MTM proteins at the late endosome membrane
PI3P [late endosome membrane] + H2O [cytosol] → PI [late endosome membrane] + Pi [cytosol]
Catalyst: MTM(3) [cytosol], phosphatidylinositol-3-phosphate phosphatase activity (EC 3.1.3.64)
At the late endosome membrane, myotubularin (MTM1), myotubularin-related protein 2 (MTMR2), myotubularin-related protein 4 (MTMR4), and myotubularin-related protein 7 (MTMR7) dephosphorylate phosphatidylinositol 3-phosphate (PI3P) to phosphatidylinositol (PI).
The following lists the above proteins with their corresponding literature references: MTM1 (Cao et al. 2007, Cao et al. 2008, Tsujita et al. 2004, Tronchere et al. 2004, Kim et al. 2002); MTMR2 (Cao et al. 2008, Kim et al. 2002); MTMR4 (Lorenzo et al. 2006); and MTMR7 (Mochizuki & Majerus 2003, Lorenzo et al. 2006).
Where:
  PI = 1-phosphatidyl-1D-myo-inositol(1-)
  MTM(3) = any of MTM1, MTMR2, MTMR4, MTMR7
References, PMID: 14722070, 16787938, 11733541, 14660569, 17651088, 12890864, 18524850
Next: step 5, step 3

(3) PI is phosphorylated to PI3P by PIK3C2A/3 at the late endosome membrane
PI [late endosome membrane] + ATP [cytosol] → PI3P [late endosome membrane] + ADP [cytosol]
Catalyst: PIK3C2A/3 [cytosol], 1-phosphatidylinositol-3-kinase activity (EC 2.7.1.137)
At the late endosome membrane, phosphatidylinositol 3-kinase catalytic subunit type 3 (PIK3C3) aka VPS34 binds to phosphoinositide 3-kinase regulatory subunit 4 (PIK3R4). The PIK3C3:PIK3R4 complex and phosphatidylinositol-4-phosphate 3-kinase C2 domain-containing subunit alpha (PIK3C2A) phosphorylate phosphatidylinositol (PI) to phosphatidylinositol 3-phosphate (PI3P).
The following lists the above proteins with their corresponding literature references: PIK3C3:PIK3R4 (Panaretou et al. 1997, Volinia et al. 1995, Cao et al. 2007) and PIK3C2A (Arcaro et al. 2000, Domin et al. 2000).
Where:
  PIK3C2A/3 = any of PIK3C3:Mn2+:PIK3R4:Mn2+, PIK3C2A:Ca2+/Mg2+
  PIK3C3:Mn2+:PIK3R4:Mn2+ = complex of PIK3C3:Mn2+, PIK3R4:Mn2+
  PIK3C3:Mn2+ = complex of PIK3C3, Mn2+
  PIK3R4:Mn2+ = complex of PIK3R4, Mn2+
  PIK3C2A:Ca2+/Mg2+ = complex of Ca2+/Mg2+, PIK3C2A
  Ca2+/Mg2+ = any of Ca2+, Mg2+
References, PMID: 10766823, 7628435, 8999962, 17651088, 10805725
Next: step 4, step 2

(4) PI3P is phosphorylated to PI(3,5)P2 by PIKFYVE at the late endosome membrane
PI3P [late endosome membrane] + ATP [cytosol] → ADP [cytosol] + PI(3,5)P2 [late endosome membrane]
Catalyst: PIKFYVE:VAC14:FIG4 [late endosome membrane], 1-phosphatidylinositol-3-phosphate 5-kinase activity (active unit: PIKFYVE) (EC 2.7.1.150)
At the late endosome membrane, the PAS complex, consisting of FYVE finger-containing phosphoinositide kinase (PIKFYVE), yeast VAC14 homologue (VAC14), and polyphosphoinositide phosphatase aka SAC3 (FIG4), binds to the membrane via PIKFYVE's FYVE finger (Sbrissa et al. 2002, Cao et al. 2007). The PIKFYVE kinase component phosphorylates phosphatidylinositol 3-phosphate (PI3P) to phosphatidylinositol 3,5-bisphosphate PI(3,5)P2 (Sbrissa et al. 1999). The PAS complex is present in the cytosol and is recruited to the membrane (Sbrissa et al. 2007).
References, PMID: 10419465, 17556371, 17651088, 11706043
Next: step 6, step 1
Leads on, in another pathway, to: PI(3,5)P2 transports from the late endosome membrane to the Golgi membrane

(5) PI is phosphorylated to PI5P by PIKFYVE at the late endosome membrane
PI [late endosome membrane] + ATP [cytosol] → ADP [cytosol] + PI5P [late endosome membrane]
Catalyst: PIKFYVE:VAC14:FIG4 [late endosome membrane], 1-phosphatidylinositol-5-kinase activity (active unit: PIKFYVE) (EC 2.7.1)
At the late endosome membrane, the PAS complex, consisting of FYVE finger-containing phosphoinositide kinase (PIKFYVE), yeast VAC14 homologue (VAC14), and polyphosphoinositide phosphatase aka SAC3 (FIG4), binds to the membrane via PIKFYVE's FYVE finger. The PIKFYVE kinase component phosphorylates phosphatidylinositol (PI) to phosphatidylinositol 5-phosphate (PI5P) (Sbrissa et al. 1999, Sbrissa et al. 2002). The PAS complex is present in the cytosol and is recruited to the membrane.
Where:
  PI5P = 1-phosphatidyl-1D-myo-inositol 5-phosphate(3-)
References, PMID: 10419465, 12270933

(6) PI(3,5)P2 is dephosphorylated to PI5P by MTM proteins at the late endosome membrane
H2O [cytosol] + PI(3,5)P2 [late endosome membrane] → PI5P [late endosome membrane] + Pi [cytosol]
Catalyst: MTM(3) [cytosol], phosphatidylinositol-3,5-bisphosphate 3-phosphatase activity (EC 3.1.3.95)
At the late endosome membrane, myotubularin (MTM1), myotubularin-related protein 2 (MTMR2), myotubularin-related protein 4 (MTMR4), and myotubularin-related protein 7 (MTMR7) dephosphorylate phosphatidylinositol 3,5-bisphosphate (PI(3,5)P2) to phosphatidylinositol 5-phosphate (PI5P).
The following lists the above proteins with their corresponding literature references: MTM1 (Cao et al. 2007, Cao et al. 2008, Tsujita et al. 2004, Tronchere et al. 2004), MTMR2 (Cao et al. 2008), MTMR4 (Lorenzo et al. 2006), and MTMR7 (Mochizuki & Majerus 2003, Lorenzo et al. 2006).
References, PMID: 14722070, 16787938, 14660569, 17651088, 12890864, 18524850
Follows, from another pathway: Presence of PI(3,5)P2 stimulates the maturation of the early endosome into the late endosome

(7) MTMR7 binds MTMR9
MTMR9 + MTMR7 → MTMR7:MTMR9
Takes place in: cytosol
Catalyst: MTMR9, phosphatase activator activity
MTMR7 binds to MTMR9, an enzymatically inactive myotubularin family member, which results in increased enzymatic activity of MTMR7. Almost all MTMR7 in the cell is present in the complex with MTMR9 (Mochizuki and Majerus 2003).
Where:
  MTMR7:MTMR9 = complex of MTMR9, MTMR7
References, PMID: 12890864
Leads on, in another pathway, to: I(1,3)P2 is dephosphorylated into I1P by MTMR7:MTMR9

Members (11): FIG4, MTM1, MTMR2, MTMR4, MTMR7, MTMR9, PIK3C2A, PIK3C3, PIK3R4, PIKFYVE, VAC14

Pathway: Synthesis of PIPs at the late endosome membrane
Reactome R-HSA-1660517; GO: phosphatidylinositol biosynthetic process (GO:0006661)

Parent pathway: PI Metabolism

At the late endosome membrane, the primary event is the dephosphorylation of the phosphoinositide phosphatidylinositol 3,5-bisphosphate (PI(3,5)P2) to phosphatidylinositol 3-phosphate (PI3P) and phosphatidylinositol 5-phosphate (PI5P) (Sbrissa et al. 2007, Sbrissa et al. 2008, Cao et al. 2007, Cao et al. 2008, Arcaro et al. 2000, Kim et al. 2002).
References, PMID: 18950639, 17556371, 11733541, 17651088, 10805725, 18524850